Reaction: Cytosolic Ribose 5 Phosphate = L-ribulose 5-phosphate
Not balanced or not checked.
Compounds:
- Cytosolic Ribose 5 Phosphate (MNXM507439; seedM:cpd30005)
- L-ribulose 5-phosphate (MNXM901; chebi:58226), C5H9O8P, charge -2, SMILES O=C(CO)[C@@H](O)[C@@H](O)COP(=O)([O-])[O-]

The same reaction in each source database:
- ModelSEED: L-ribulose-5-phosphate = Cytosolic Ribose 5 Phosphate

Names: Ribose 5 Phosphate Epimerase; JM_Cre_75; ribose-5-phosphate isomerase
EC numbers: 5.3.1.6 (ribose-5-phosphate isomerase)
Source identifiers: ModelSEED rxn33861
MetaNetX MNXR180392
